Reaction: 250 Beta-1,3/1,4-glucan (Barley, n=6, Glc beta1->3,4 Glc) (MNXM146530) = Beta-1,3/1,4-glucan (Barley, n=1500, Glc beta1->3,4 Glc) (MNXM147049) + 249 H2O (WATER)
Not balanced or not checked.
Compounds:
- Beta-1,3/1,4-glucan (Barley, n=6, Glc beta1->3,4 Glc) (MNXM146530; biggM:glucan6)
- Beta-1,3/1,4-glucan (Barley, n=1500, Glc beta1->3,4 Glc) (MNXM147049; biggM:glucan1500)
- H2O (WATER; mnx:WATER), H2O, charge 0, SMILES [H]O[H]

The same reaction in each source database:
- BiGG: 250 Beta-1,3/1,4-glucan (Barley, n=6, Glc beta1->3,4 Glc) = 249 H2O H2O + Beta-1,3/1,4-glucan (Barley, n=1500, Glc beta1->3,4 Glc)

Names: Glucan hydrolysis by beta-1,4- and beta-1,3 glucosidase

Source identifiers: BiGG GLS2e
MetaNetX MNXR100272
